A compound

Properties:
* Formula: C22H32O2
* Exact mass: 328.2402
* Mol weight: 328.4883

This compound is 2alpha-Methylpregn-4-ene-3,20-dione.
KEGG compound C15116
Also called: 2alpha-Methylprogesterone

Cross-references:
* CAS: 2636-91-1
* PubChem: 17396113
* ChEBI: 79635
* NIKKAJI: J83.663J
